MNXR185524: reaction in the MetaNetX namespace

Reaction: L-Threonyl-Threonyl-Carrier-Proteins + O-[S-2,3-dihydroxybenzoylpantetheine-4'-phosphoryl]-L-serine residue = ACP + a 2,3-dihydroxybenzoyl-L-threonyl-[L-threonyl-carrier protein]
Not balanced or not checked.

The same reaction in each source database:
- ModelSEED rxn44083: 2,3-dihydroxybenzoate-VibB + L-Threonyl-Threonyl-Carrier-Proteins = H+ + ACP + DHB-threonyl-Threonyl-Carrier-Proteins
